MNXR100923: B-ketoacyl synthetase (n-C16:1)

Reaction: acetyl-CoA (MNXM1104266) + 7 malonyl-CoA (MNXM1106093) + 19 H(+) (MNXM1) + 13 NADPH (MNXM738702) = (9Z)-hexadecenoate (MNXM1107900) + 7 CO2 (MNXM13) + 13 NADP(+) (MNXM5) + 8 CoA (MNXM727276) + 6 H2O (WATER)
Mass and charge balanced.
Compounds:
- acetyl-CoA (MNXM1104266; chebi:57288), C23H34N7O17P3S, charge -4, SMILES CC(=O)SCCNC(=O)CCNC(=O)[C@H](O)C(C)(C)COP(=O)([O-])OP(=O)([O-])OC[C@H]1O[C@@H](N2C=NC3=C2N=CN=C3N)[C@H](O)[C@@H]1OP(=O)([O-])[O-]
- malonyl-CoA (MNXM1106093; chebi:57384), C24H33N7O19P3S, charge -5, SMILES CC(C)(COP(=O)([O-])OP(=O)([O-])OC[C@H]1O[C@@H](N2C=NC3=C2N=CN=C3N)[C@H](O)[C@@H]1OP(=O)([O-])[O-])[C@@H](O)C(=O)NCCC(=O)NCCSC(=O)CC(=O)[O-]
- H(+) (MNXM1; mnx:PROTON), H, charge 1, SMILES [H+]
- NADPH (MNXM738702; chebi:57783), C21H26N7O17P3, charge -4, SMILES NC(=O)C1=CN([C@@H]2O[C@H](COP(=O)([O-])OP(=O)([O-])OC[C@H]3O[C@@H](N4C=NC5=C4N=CN=C5N)[C@H](OP(=O)([O-])[O-])[C@@H]3O)[C@@H](O)[C@H]2O)C=CC1
- (9Z)-hexadecenoate (MNXM1107900; chebi:32372), C16H29O2, charge -1, SMILES CCCCCC/C=C\CCCCCCCC(=O)[O-]
- CO2 (MNXM13; chebi:16526), CO2, charge 0, SMILES O=C=O
- NADP(+) (MNXM5; chebi:58349), C21H25N7O17P3, charge -3, SMILES NC(=O)C1=CC=C[N+]([C@@H]2O[C@H](COP(=O)([O-])OP(=O)([O-])OC[C@H]3O[C@@H](N4C=NC5=C4N=CN=C5N)[C@H](OP(=O)([O-])[O-])[C@@H]3O)[C@@H](O)[C@H]2O)=C1
- CoA (MNXM727276; chebi:57287), C21H32N7O16P3S, charge -4, SMILES CC(C)(COP(=O)([O-])OP(=O)([O-])OC[C@H]1O[C@@H](N2C=NC3=C2N=CN=C3N)[C@H](O)[C@@H]1OP(=O)([O-])[O-])[C@@H](O)C(=O)NCCC(=O)NCCS
- H2O (WATER; mnx:WATER), H2O, charge 0, SMILES [H]O[H]

The same reaction in each source database:
- BiGG KAS7 (B-ketoacyl synthetase (n-C16:1)): 7 CO2 CO2 + 8 Coenzyme A + 6 H2O H2O + Hexadecenoate (n-C16:1) + 13 Nicotinamide adenine dinucleotide phosphate = Acetyl-CoA + 19 H+ + 7 Malonyl CoA C24H33N7O19P3S + 13 Nicotinamide adenine dinucleotide phosphate - reduced
